CWC25 (CWC25 spliceosome-associated protein homolog (S. cerevisiae))
Signalling relations curated in SPIKE. Organism: Homo sapiens.

- Interacts with: CCDC85B (Y2H) [PMID 16189514]